Organism: Acaryochloris marina (strain MBIC 11017)

Member: Glycerol-3-phosphate dehydrogenase [NAD(P)+], gene gpsA (AM1_4768), UniProt B0C2F0, EC 1.1.1.94
  dihydroxyacetone phosphate + NADH + H(+) => sn-glycerol 3-phosphate + NAD(+) [RHEA:11092]
  dihydroxyacetone phosphate + NADPH + H(+) => sn-glycerol 3-phosphate + NADP(+) [RHEA:11096]
  Location: Cytoplasm
  Evidence for the pathway: by sequence model

Pathway: glycerophospholipid metabolism (membrane lipid metabolism) in Acaryochloris marina (strain MBIC 11017).
